N(7)-methylguanine-tRNA biosynthesis in Yersinia pestis

Class: tRNA modification

Member: tRNA (guanine-N(7)-)-methyltransferase, gene trmB (YPO0951), UniProt Q8ZHE9, EC 2.1.1.33
  guanosine(46) in tRNA + S-adenosyl-L-methionine = N(7)-methylguanosine(46) in tRNA + S-adenosyl-L-homocysteine [RHEA:42708]
  Evidence for the pathway: by sequence model
